Equation: a 1-acyl-2-(9Z)-enoyl-sn-glycero-3-phospholipid + S-adenosyl-L-methionine = a 1-acyl-2-(10-methylene)-acyl-sn-glycero-3-phospholipid + S-adenosyl-L-homocysteine + H(+)
Participants:
- a 1-acyl-2-(9Z)-enoyl-sn-glycero-3-phospholipid [1-acyl-2-[(Z)-9,10-enoyl]-sn-glycero-3-phospholipid(1−)]: CHEBI:76593; formula C14H21O8PR3, charge -1; SMILES */C=C\CCCCCCCC(=O)O[C@H](COC(*)=O)COP(=O)([O-])O*
- S-adenosyl-L-methionine [S-adenosyl-L-methionine zwitterion]: CHEBI:59789; formula C15H23N6O5S, charge 1; SMILES C[S+](CC[C@H]([NH3+])C(=O)[O-])C[C@H]1O[C@@H](n2cnc3c(N)ncnc32)[C@H](O)[C@@H]1O
- a 1-acyl-2-(10-methylene)-acyl-sn-glycero-3-phospholipid [1-acyl-2-(10-methylenealkanoyl)-sn-3-glycerophospholipid]: CHEBI:76171; formula C15H23O8PR3, charge -1; SMILES *OP(=O)([O-])OC[C@@H](COC(*)=O)OC(=O)CCCCCCCCC(*)=C
- S-adenosyl-L-homocysteine [S-adenosyl-L-homocysteine zwitterion]: CHEBI:57856; formula C14H20N6O5S, charge 0; SMILES Nc1ncnc2c1ncn2[C@@H]1O[C@H](CSCC[C@H]([NH3+])C(=O)[O-])[C@@H](O)[C@H]1O
- H(+) [hydron]: CHEBI:15378; formula H, charge 1; SMILES [H+]
Reaction SMILES (left to right): */C=C\CCCCCCCC(=O)O[C@H](COC(*)=O)COP(=O)([O-])O*.C[S+](CC[C@H]([NH3+])C(=O)[O-])C[C@H]1O[C@@H](N2C=NC3=C2N=CN=C3N)[C@H](O)[C@@H]1O>>*OP(=O)([O-])OC[C@@H](COC(*)=O)OC(=O)CCCCCCCCC(*)=C.NC1=NC=NC2=C1N=CN2[C@@H]1O[C@H](CSCC[C@H]([NH3+])C(=O)[O-])[C@@H](O)[C@H]1O.[H+]
Status: approved, chemically balanced.

Literature: PMID:4313604

Enzyme classification: EC 2.1.1.16, methylene-fatty-acyl-phospholipid synthase
Gene Ontology function: GO:0004481 methylene-fatty-acyl-phospholipid synthase activity
Cross-references: MetaCyc 2.1.1.16-RXN; KEGG R03410
Rhea entry RHEA:17549.
